EC 3.1.26.5, ribonuclease P (SABIO-RK enzyme)
Other names: RNase P
Class: Hydrolases > Acting on ester bonds > Endoribonucleases producing XX-phosphomonoesters

Reactions measured:
- H2O + tRNA precursor <-> tRNA + Oligonucleotide